Left side:
- N-(9Z-octadecenoyl)-sphing-4-enine [N-oleoylsphingosine]: CHEBI:77996; formula C36H69NO3, charge 0; SMILES CCCCCCCC/C=C\CCCCCCCC(=O)N[C@@H](CO)[C@H](O)/C=C/CCCCCCCCCCCCC
- UDP-alpha-D-xylose [UDP-α-D-xylose(2−)]: CHEBI:57632; formula C14H20N2O16P2, charge -2; SMILES O=c1ccn([C@@H]2O[C@H](COP(=O)([O-])OP(=O)([O-])O[C@H]3OC[C@@H](O)[C@H](O)[C@H]3O)[C@@H](O)[C@H]2O)c(=O)[nH]1
Right side:
- beta-D-xylosyl-(1<->1')-N-(9Z-octadecenoyl)-sphing-4-enine [1-(β-D-xylosyl)-N-oleoylsphingosine]: CHEBI:189081; formula C41H77NO7, charge 0; SMILES CCCCCCCC/C=C\CCCCCCCC(=O)N[C@@H](CO[C@@H]1OC[C@@H](O)[C@H](O)[C@H]1O)[C@H](O)/C=C/CCCCCCCCCCCCC
- UDP [UDP(3−)]: CHEBI:58223; formula C9H11N2O12P2, charge -3; SMILES O=c1ccn([C@@H]2O[C@H](COP(=O)([O-])OP(=O)([O-])[O-])[C@@H](O)[C@H]2O)c(=O)[nH]1
- H(+) [hydron]: CHEBI:15378; formula H, charge 1; SMILES [H+]
Reaction SMILES (left to right): CCCCCCCC/C=C\CCCCCCCC(=O)N[C@@H](CO)[C@H](O)/C=C/CCCCCCCCCCCCC.O=C1C=CN([C@@H]2O[C@H](COP(=O)([O-])OP(=O)([O-])O[C@H]3OC[C@@H](O)[C@H](O)[C@H]3O)[C@@H](O)[C@H]2O)C(=O)N1>>CCCCCCCC/C=C\CCCCCCCC(=O)N[C@@H](CO[C@@H]1OC[C@@H](O)[C@H](O)[C@H]1O)[C@H](O)/C=C/CCCCCCCCCCCCC.O=C1C=CN([C@@H]2O[C@H](COP(=O)([O-])OP(=O)([O-])[O-])[C@@H](O)[C@H]2O)C(=O)N1.[H+]
Status: approved, chemically balanced.

Enzymes curated in Swiss-Prot (6 proteins, 5 organisms):
- Homo sapiens (Human): UGCG, Ceramide glucosyltransferase (Q16739; physiological direction left-to-right; experimental; PMID:33361282)
- Mus musculus (Mouse): Ugcg, Ceramide glucosyltransferase (O88693; physiological direction left-to-right; experimental; PMID:33361282)
- Rattus norvegicus (Rat): Ugcg, Ceramide glucosyltransferase (Q9R0E0; physiological direction left-to-right; by similarity)
- Xenopus laevis (African clawed frog): ugcg-b, Ceramide glucosyltransferase-B (Q5U4S8; physiological direction left-to-right; by similarity); ugcg-a, Ceramide glucosyltransferase-A (Q8AY29; physiological direction left-to-right; by similarity)
- Xenopus tropicalis (Western clawed frog) (Silurana tropicalis): ugcg, Ceramide glucosyltransferase (Q5BL38; physiological direction left-to-right; by similarity)

Literature: PMID:33361282

These participants make up RHEA:70247: N-(9Z-octadecenoyl)-sphing-4-enine + UDP-alpha-D-xylose = beta-D-xylosyl-(1<->1')-N-(9Z-octadecenoyl)-sphing-4-enine + UDP + H(+)
Specific form of: UDP-alpha-D-xylose + an N-acylsphing-4-enine = a beta-D-xylosyl-(1<->1')-N-acylsphing-4-enine + UDP + H(+) (RHEA:70243)
